Anthracenes
Homo sapiens, Comparative Toxicogenomics Database, MeSH D000873

Anthracenes results in decreased activity of protein:
- TOP1 (PMID 7598737)
- TOP2A (PMID 20561793)
